EC 2.4.1.323: 7-deoxyloganetic acid glucosyltransferase (BRENDA)
Reaction: UDP-alpha-D-glucose + 7-deoxyloganetate = UDP + 7-deoxyloganate
Class: Transferases > Glycosyltransferases > Hexosyltransferases
Synonyms: UGT8
MetaCyc pathways: secologanin and strictosidine biosynthesis

Protein:
- UGT709C2 (U3U992); Catharanthus roseus [Asada 2013]

Natural substrates and products:
- UDP-alpha-D-glucose + 7-deoxyloganetate -> UDP + 7-deoxyloganate (the enzyme is involved in loganin and secologanin biosynthesis); Catharanthus roseus [Asada 2013]

Substrates and products:
- UDP-alpha-D-glucose + 7-deoxyloganetate -> UDP + 7-deoxyloganate (does not react with 7-deoxyloganetin); Catharanthus roseus [Asada 2013]

KM:
- 0.088 mM for UDP-alpha-D-glucose (pH 8.0, 30°C); Catharanthus roseus [Asada 2013]
- 5.38 mM for 7-deoxyloganetate (pH 8.0, 30°C); Catharanthus roseus [Asada 2013]

kcat:
- 0.13 s-1 for UDP-alpha-D-glucose (pH 8.0, 30°C); Catharanthus roseus [Asada 2013]
- 0.325 s-1 for 7-deoxyloganetate (pH 8.0, 30°C); Catharanthus roseus [Asada 2013]

kcat/KM:
- 0.064 mM-1 s-1 for 7-deoxyloganetate (pH 8.0, 30°C); Catharanthus roseus [Asada 2013]
- 1.5 mM-1 s-1 for UDP-alpha-D-glucose (pH 8.0, 30°C); Catharanthus roseus [Asada 2013]

Function:
- physiological function (the enzyme is involved in loganin and secologanin biosynthesis); Catharanthus roseus [Asada 2013]

Source tissue:
- leaf (preferentially expressed in internal phloem associated parenchyma cells); Catharanthus roseus [Asada 2013]
- phloem (preferentially expressed in internal phloem associated parenchyma cells); Catharanthus roseus [Asada 2013]
- plant parenchyma (preferentially expressed in internal phloem associated parenchyma cells); Catharanthus roseus [Asada 2013]

pH optimum:
- 8 (assay at); Catharanthus roseus [Asada 2013]

Temperature optimum:
- 30 °C (assay at); Catharanthus roseus [Asada 2013]

Cloning:
- expression in Escherichia coli; Catharanthus roseus [Asada 2013]

Purification:
- recombinant enzyme, purified by nickel nitrilotriacetic acid affinity chromatography; Catharanthus roseus [Asada 2013]

Names used:
- UGT8; Catharanthus roseus [Asada 2013]

References:
[Asada 2013] Asada, K.; Salim, V.; Masada-Atsumi, S.; Edmunds, E.; Nagatoshi, M.; Terasaka, K.; Mizukami, H.; de Luca, V. A 7-deoxyloganetic acid glucosyltransferase contributes a key step in secologanin biosynthesis in madagascar periwinkle (2013), Plant Cell, 25, 4123-4134.